Phosphatidylethanolamine biosynthesis in Desulfovibrio desulfuricans (strain ATCC 27774 / DSM 6949 / MB)

Class: Phospholipid metabolism

Sub-pathway: phosphatidylethanolamine from CDP-diacylglycerol
Step 2 of 2: Phosphatidylserine decarboxylase proenzyme, gene psd (Ddes_0503), UniProt B8J4F6, EC 4.1.1.65
  a 1,2-diacyl-sn-glycero-3-phospho-L-serine + H(+) = a 1,2-diacyl-sn-glycero-3-phosphoethanolamine + CO2 [RHEA:20828]
  Cofactors: pyruvate
  Location: Cell membrane; Peripheral membrane protein
  Evidence for the pathway: by sequence model
